isophthalyl-CoA decarboxylase
Rhea reaction RHEA:61640

Enzyme classification: EC 4.1.1.118, isophthalyl-CoA decarboxylase
Equation: isophthalyl-CoA + H(+) = benzoyl-CoA + CO2
Left side:
- isophthalyl-CoA [isophthalyl-CoA(5−)]: CHEBI:143791; formula C29H35N7O19P3S, charge -5; SMILES CC(C)(COP(=O)([O-])OP(=O)([O-])OC[C@H]1O[C@@H](n2cnc3c(N)ncnc32)[C@H](O)[C@@H]1OP(=O)([O-])[O-])[C@@H](O)C(=O)NCCC(=O)NCCSC(=O)c1cccc(C(=O)[O-])c1
- H(+) [hydron]: CHEBI:15378; formula H, charge 1; SMILES [H+]
Right side:
- benzoyl-CoA [benzoyl-CoA(4−)]: CHEBI:57369; formula C28H36N7O17P3S, charge -4; SMILES CC(C)(COP(=O)([O-])OP(=O)([O-])OC[C@H]1O[C@@H](n2cnc3c(N)ncnc32)[C@H](O)[C@@H]1OP(=O)([O-])[O-])[C@@H](O)C(=O)NCCC(=O)NCCSC(=O)c1ccccc1
- CO2 [carbon dioxide]: CHEBI:16526; formula CO2, charge 0; SMILES O=C=O
Reaction SMILES (left to right): CC(C)(COP(=O)([O-])OP(=O)([O-])OC[C@H]1O[C@@H](N2C=NC3=C2N=CN=C3N)[C@H](O)[C@@H]1OP(=O)([O-])[O-])[C@@H](O)C(=O)NCCC(=O)NCCSC(=O)C1=CC=CC(C(=O)[O-])=C1.[H+]>>CC(C)(COP(=O)([O-])OP(=O)([O-])OC[C@H]1O[C@@H](N2C=NC3=C2N=CN=C3N)[C@H](O)[C@@H]1OP(=O)([O-])[O-])[C@@H](O)C(=O)NCCC(=O)NCCSC(=O)C1=CC=CC=C1.O=C=O
Status: approved, chemically balanced.
Cross-references: MetaCyc RXN-20752; KEGG R12486

Enzymes curated in Swiss-Prot (1 proteins, 1 organisms):
- Syntrophorhabdus aromaticivorans (strain DSM 17771 / JCM 13376 / UI): SynarDRAFT_0373, Isophthalyl-CoA decarboxylase (P0DYA7; physiological direction left-to-right; experimental; PMID:30647456)

Literature: PMID:30647456
